Caption: Schematic representation of the intracellular pathway by which AβPP and PS1 control the activation of the MAPK/ERK1/2 cascade and their final biological effects. In the figure is specified the interaction between APP intracellular domain and PS1 C-terminus, with the adaptor protein Grb2. Grb2 can bind simultaneously to APP and PS1 (as measured in FRET experiments) leading to the MAPK ERK1/2 cascade activation. In AD an aberrant activation of ERK1/2 induced by APP and/or PS1 can determine the tentative activation of the cell cycle that, in postmitotic neurons, may induce cells to undergo apoptosis.
Paper: Neurodegeneration in Alzheimer Disease: Role of Amyloid Precursor Protein and Presenilin 1 Intracellular Signaling. Mario Nizzari, et al. J Toxicol. 2012;2012:187297. PMC3306972, Figure 2
Pathway figure: The intracellular pathway by which ABPP and PS1 control the activation of the MAPK/ERK1/2 cascade and their final biological effects
